# capsanthin/capsorubin synthase
EC 5.3.99.8
Class: Isomerases > Intramolecular oxidoreductases > Other intramolecular oxidoreductases
Systematic name: violaxanthin---capsorubin isomerase (ketone-forming)
Also called: CCS; ketoxanthophyll synthase; capsanthin-capsorubin synthase

[Reaction]
* (1) violaxanthin = capsorubin
* (2) antheraxanthin = capsanthin

[Reactions in KEGG]
* Violaxanthin <=> Capsorubin (R07320)
* Antheraxanthin <=> Capsanthin (R07321)

[Substrates]
* violaxanthin; antheraxanthin

[Products]
* capsorubin; capsanthin

[Pathways]
* Carotenoid biosynthesis (map00906)
* Biosynthesis of secondary metabolites (map01110)

[Comment]
* This multifunctional enzyme is induced during chromoplast differentiation in plants [1]. Isomerization of the epoxide ring of violaxanthin gives the cyclopentyl-ketone of capsorubin or capsanthin.

[Orthologs]
* capsanthin/capsorubin synthase (CCS1, K14593)

[History]
* EC 5.3.99.8 created 2005

[References]
* Bouvier F et al. Xanthophyll biosynthesis in chromoplasts: isolation and molecular cloning of an enzyme catalyzing the conversion of 5,6-epoxycarotenoid into ketocarotenoid. Plant J 6:45-54 (1994) PMID:7920703
* Lefebvre V et al. The capsanthin-capsorubin synthase gene: a candidate gene for the y locus controlling the red fruit colour in pepper. Plant Mol Biol 36:785-9 (1998) PMID:9526511
* Xu CJ et al. [Molecular cloning of full length capsanthin/capsorubin synthase homologous gene from orange (Citrus sinensis)]. Shi Yan Sheng Wu Xue Bao 34:147-50 (2001) PMID:12549109
